Drug group: Metipranolol
KEGG drug group DG01137

Class
Cardiovascular agent
DG01466  Adrenergic receptor antagonist
DG01464  beta-Adrenergic receptor antagonist (Beta blocker)
Ophthalmic agent
DG03201  Intraocular pressure lowering agent

Members
D02374  Metipranolol (USAN/INN)
D02081  Metipranolol hydrochloride

Comment
ATC code: S01ED04
